Pathway: L-homocysteine biosynthesis
Organism: Bdellovibrio bacteriovorus (strain ATCC 15356 / DSM 50701 / NCIMB 9529 / HD100)

Class: Amino-acid biosynthesis

Sub-pathway: L-homocysteine from S-adenosyl-L-homocysteine
Step 1 of 1: Adenosylhomocysteinase, gene ahcY (Bd1339), UniProt Q6MNC0, EC 3.13.2.1
  S-adenosyl-L-homocysteine + H2O = L-homocysteine + adenosine [RHEA:21708]
  Cofactors: NAD(+)
  Location: Cytoplasm
  Function: May play a key role in the regulation of the intracellular concentration of adenosylhomocysteine.
  Evidence for the pathway: by sequence model
